APBB1IP (amyloid beta (A4) precursor protein-binding, family B, member 1 interacting protein)
Signalling relations curated in SPIKE. Organism: Homo sapiens.

- Upstream: CREB1 activates (+) APBB1IP by transcription regulation. CREB1 TF target genes [Sherman 2010, PMID 20864035]
- Upstream: MYC inhibits (-) APBB1IP by transcription regulation. MYC putative target genes [Zeller 2006, PMID 17093053]
- Interacts with: GAS7 [PMID 16055720]